UCKL1-AS1 (Homo sapiens): relations recorded in Comparative Toxicogenomics Database

UCKL1-AS1 is affected by 17beta-estradiol [PMID 31614463]; aristolochic acid A [PMID 33212167]; methylisothiazolinone [PMID 31629900]; valproic acid [PMID 29154799].